Organism: Homo sapiens

Ligands in cell-cell communication lists:
CD47 (Leukocyte surface antigen CD47): listed by CellPhoneDB v5; receptor-receptor

Receptor: SIRPB1+TYROBP